Curcumin diglucoside (cpd17847) in ModelSEED biochemistry

formula C33H40O16, charge 0; SMILES COc1cc(/C=C/C(=O)/C=C(O)/C=C/c2ccc(O[C@@H]3O[C@H](CO)[C@@H](O)[C@H](O)[C@H]3O)c(OC)c2)ccc1O[C@@H]1O[C@H](CO)[C@@H](O)[C@H](O)[C@H]1O; InChIKey HQRWPYNQQYEQRQ-ORWZVCRDSA-N

Synonyms: QDG

KEGG C17750; MetaCyc CPD-6623

Formed in:
- UDP-glucose + Curcumin monoglucoside => UDP + H+ + Curcumin diglucoside (rxn14103, EC 2.4.1.-)
- Curcumin monoglucoside + UDP-GLUCOSE => UDP + H+ + Curcumin diglucoside (rxn24231, EC 2.4.1.-)
Consumed in:
- Curcumin diglucoside + UDP-GLUCOSE <=> UDP + H+ + curcumin 4'-O-beta-D-gentiobiosyl 4''-O-beta-D-glucoside (rxn24234, EC 2.4.1.-)
- UDP-glucose + Curcumin diglucoside <=> UDP + H+ + curcumin 4'-O-beta-D-gentiobiosyl 4''-O-beta-D-glucoside (rxn37278, EC 2.4.1.-)